Type: protein
Organism: Homo sapiens

Targets:
[this protein] up-regulates Actin_cytoskeleton_reorganization (phenotype) (indirect). PMID 14701738
[this protein] up-regulates the quantity of APP by phosphorylation at Thr729. PMID 24305806
[this protein] up-regulates DPYSL2 by phosphorylation at Thr555. PMID 10818093
[this protein] up-regulates the activity of EP300 by phosphorylation. PMID 16574662
[this protein] up-regulates IRF4 by phosphorylation at Ser448, Ser447. PMID 20697158
[this protein] up-regulates the activity of LHX3 by phosphorylation. PMID 24071938
[this protein] up-regulates the activity of MYL12B by phosphorylation. PMID 25412762
[this protein] up-regulates the activity of MYL9 by phosphorylation at Thr19, Ser20. PMID 8702756
[this protein] up-regulates the activity of PPP1R14A by phosphorylation at Thr38. PMID 32471307
[this protein] down-regulates the activity of PPP1R12A by phosphorylation at Thr853. PMID 12220642
[this protein] down-regulates SH3GL2 by phosphorylation at Thr14. PMID 16164598
[this protein] increases the expression of LPP by transcriptional regulation (indirect). PMID 22886954

Regulator: ROCK2
Identifier: O75116
Protein name: Rho-associated protein kinase 2